Type: protein
Organism: Homo sapiens

Curated causal relations that act on it:
1. SOX9 (Transcription factor SOX-9) represses the expression of [this protein] by transcriptional regulation (indirect).
  Evidence (PMID 19273910; Homo sapiens, melanoma cell line): Overexpression of SOX9 in both human and mouse melanoma cell lines induced cell cycle arrest by increasing p21 transcription and restored sensitivity to RA by downregulating expression of [this protein], a melanoma antigen.

Regulated entity: PRAME
Identifier: P78395
Protein name: Melanoma antigen preferentially expressed in tumors